Organism: Macaca fascicularis (Crab-eating macaque) (Cynomolgus monkey)

Sub-pathway: 5-phospho-alpha-D-ribose 1-diphosphate from D-ribose 5-phosphate (route I)
Step 1 of 1: Ribose-phosphate pyrophosphokinase 1, gene PRPS1, UniProt Q4R4U3, EC 2.7.6.1
  D-ribose 5-phosphate + ATP => 5-phospho-alpha-D-ribose 1-diphosphate + AMP + H(+) [RHEA:15609]
  Cofactors: Mg(2+)
  Regulation: Activated by magnesium and inorganic phosphate.
  Evidence for the pathway: by similarity
Step 1 of 1: Ribose-phosphate pyrophosphokinase 2, gene PRPS2, UniProt Q4R4R7, EC 2.7.6.1
  D-ribose 5-phosphate + ATP => 5-phospho-alpha-D-ribose 1-diphosphate + AMP + H(+) [RHEA:15609]
  Cofactors: Mg(2+)
  Regulation: Activated by magnesium. Activated by inorganic phosphate (Pi) that binds D-ribose 5-phosphate binding site. Inhibited by GDP. Feedback inhibition by purine nucleotides is less sensitive than inhibition by 2,3-diphosphoglycerate. ADP can regulate enzyme activity through competitive inhibition and allosteric inhibition by affecting the conformation of regulatory flexible (RF) loop. The ADP of allosteric site can interact with RF loop, leading to the regulation of ATP conformation in active site. Competitive inhibition of ADP by binding to the ATP active site in the hexamer where also binds magnesium. Thermal inactivation at 55 degrees Celsius.
  Evidence for the pathway: by similarity

Pathway: 5-phospho-alpha-D-ribose 1-diphosphate biosynthesis (metabolic intermediate biosynthesis) in Macaca fascicularis (Crab-eating macaque) (Cynomolgus monkey).
